NRXN1: pathway-derived functional interactions
Reactome functional interaction network. Organism: Homo sapiens.

NRXN1 is acted on by [expression control] REST.
NRXN1 is functionally linked, without direction, to [same complex, shared input] APBA1, APBA3, CASK, DAG1, DBNL, DLG2, DLG3, DLG4, DLGAP1, DLGAP2, DLGAP3, DLGAP4, EPB41, EPB41L2, EPB41L3, EPB41L5, GRM1, GRM5, HOMER1, HOMER2, HOMER3, LIN7A, LIN7B, LIN7C, NLGN1, NLGN2, NLGN3, NLGN4X, NLGN4Y, SHANK1, SHANK2, SHANK3, STX1A, STXBP1, SYT10, SYT12, SYT2, SYT7, SYT9.